Pathway: protein lipoylation via endogenous pathway
Organism: Leishmania braziliensis

Class: Protein modification

Sub-pathway: protein N(6)-(lipoyl)lysine from octanoyl-[acyl-carrier-protein]
Step 2 of 2: Lipoyl synthase, mitochondrial, gene LbrM19_V2.0670, UniProt A4H9Z3, EC 2.8.1.8
  [[Fe-S] cluster scaffold protein carrying a second [4Fe-4S](2+) cluster] + N(6)-octanoyl-L-lysyl-[protein] + 2 oxidized [2Fe-2S]-[ferredoxin] + 2 S-adenosyl-L-methionine + 4 H(+) = [[Fe-S] cluster scaffold protein] + N(6)-[(R)-dihydrolipoyl]-L-lysyl-[protein] + 4 Fe(3+) + 2 hydrogen sulfide + 2 5'-deoxyadenosine + 2 L-methionine + 2 reduced [2Fe-2S]-[ferredoxin] [RHEA:16585]
  Cofactors: [4Fe-4S] cluster
  Location: Mitochondrion
  Function: Catalyzes the radical-mediated insertion of two sulfur atoms into the C-6 and C-8 positions of the octanoyl moiety bound to the lipoyl domains of lipoate-dependent enzymes, thereby converting the octanoylated domains into lipoylated derivatives.
  Evidence for the pathway: by sequence model
